# Cilium
Organism: Homo sapiens
Source: UniProt location, location

Members (313):
- ABCA4, ABHD2, ACE2, ADAM15, ADCY10, ADCY3, ADCY5, ADCY6, ADGB, AJM1, AK7, AK9, AKAP3, AKAP4, ALPK1, ANKMY2, ANKS3, ANKS6, ANXA1, ARL13B, ARL3, ARMC9, ARR3, ATP2B4, ATP6V1D, AURKA, BBIP1, BBS10, BBS12, BBS4, C11orf42, C2CD6, CABCOCO1, CABS1, CABYR, CADPS2, CALM1, CATSPER1, CATSPER2, CATSPER3, CATSPER4, CATSPERB, CATSPERD, CATSPERE, CATSPERG, CATSPERZ, CBL, CBY1, CBY3, CCDC172
- CCDC181, CCDC34, CCDC38, CCDC40, CCDC42, CCDC65, CCDC66, CCSAP, CDK20, CEP104, CEP15, CEP20, CEP250, CEP290, CEP295NL, CEP41, CETN1, CFAP119, CFAP126, CFAP184, CFAP251, CFAP263, CFAP337, CFAP36, CFAP410, CFAP43, CFAP44, CFAP45, CFAP53, CFAP58, CFAP65, CFAP68, CFAP69, CFAP70, CFAP99, CIB2, CIBAR1, CILK1, CIMAP1B, CIMIP1, CIMIP4, CIMIP5, CIMIP6, CIMIP7, CLUAP1, CLXN, CPLANE1, CRB1, CSPP1, CT55
- CUL3, DCDC2, DCDC2C, DLD, DNAAF1, DNAAF11, DNAAF19, DNAH1, DNAH7, DNAI7, DNAJB13, DNALI1, DNHD1, DRC3, DRC7, DYNC2I1, DYNC2I2, DYNC2LI1, DYNLT4, EFCAB9, ENKD1, ERICH3, EVC, EVC2, EYS, FAM149B1, FAM161A, FANK1, FHAD1, FHDC1, FLACC1, FLCN, FSCB, GARIN2, GAS8, GLI2, GLI3, GNAT1, GNAT2, GRK1, GUCA1A, GUCA1B, HDAC6, HOATZ, HVCN1, HYDIN, HYLS1, IFT122, IFT140, IFT172
- IFT20, IFT22, IFT25, IFT27, IFT43, IFT46, IFT52, IFT56, IFT57, IFT70A, IFT70B, IFT74, IFT81, IFT88, IMPG1, INVS, IQCG, IQUB, IRGC, KCNU1, KIAA1549, KIF17, KIF19, KIF27, KIF3A, KIF3B, KIF7, KIF9, LCA5, LINC02914, LRRC23, LRRC46, LRRC56, LYAR, LYZL4, LYZL6, MACIR, MAGI2, MAK, MLF1, MOK, MORN5, MROH2B, MT-RNR2, MYOC, NEDD9, NEK4, NEK5, NEK8, NME5
- NME7, NPHP1, NPHP3, NXNL1, OCRL, ODF1, ODF2, OPN1SW, PCARE, PDC, PDCL, PDE4C, PDE6A, PDE6B, PDGFRA, PDZD7, PEX6, PIP4K2A, PJVK, PKD1, PKHD1, PMFBP1, PPEF2, PRCD, PROM1, PRPH2, PTCHD3, QRICH2, RAB34, RAB37, RAB8A, RCVRN, RD3, RHO, RILPL2, ROPN1, ROPN1B, ROPN1L, RP1, RP1L1, RP2, RPGR, RPGRIP1, RRP7A, RSPH10B, RSPH10B2, RSPH4A, SAG, SAXO4, SCNN1A
- SEL1L2, SEPTIN10, SEPTIN12, SEPTIN2, SEPTIN4, SEPTIN6, SEPTIN7, SLC22A14, SLC25A31, SLC9B1, SLC9B2, SLC9C1, SMO, SNTN, SORD, SPAG16, SPAG6, SPATA19, SPATA3, SPATA6, SPATA7, SPEF1, SPEF2, STARD10, TBC1D32, TCP11, TCTE1, TEDC1, TEDC2, TEX55, TMEM107, TMEM138, TMEM218, TMEM237, TMEM249, TMEM262, TMEM67, TMEM80, TOGARAM1, TPPP2, TRAF3IP1, TRPV4, TSSK1B, TSSK3, TSSK4, TTBK2, TTC23, TTC8, TTLL1, TTLL3
- TTLL4, TTLL5, TTLL7, TTLL8, TUBD1, TULP3, UBXN10, UNC119B, USH1G, USP48, VCAN, WDR19, ZMYND12